Organism: Mus musculus
Source: PhosphoSitePlus regulatory sites

Modified sites with a known effect (3):
- K98 ubiquitylation: LSDEDSGkSSQPPSP | function: protein stabilization; molecular association, regulation | process: carcinogenesis, inhibited; transcription, inhibited | protein binding: GSK3B (induced) | note: induces EMT | PMID 16096638
- K137 ubiquitylation: PGLGQLPkQLARLSV | function: protein stabilization; molecular association, regulation | process: carcinogenesis, inhibited; transcription, inhibited | protein binding: GSK3B (induced) | note: induces EMT | PMID 16096638
- S165 phosphorylation: YCNKEYLsLGALKMH | domain zf-C2H2_6 | function: protein stabilization; molecular association, regulation; ubiquitination | process: carcinogenesis, induced; cell motility, induced; transcription, altered | protein binding: BTRC (disrupted) | note: inhibits ubiquitination | PMID 35066576

Protein: Snai1 (snail family zinc finger 1)
Protein type: C2H2-type zinc finger protein; Transcription factor
UniProt: Q02085
